A drug

[Properties]
* Component: Tropicamide, Phenylephrine hydrochloride

[Efficacy]
* Mydriatic

This drug is Tropicamide and phenylephrine hydrochloride.
KEGG drug D04081
Also called: Sandol P (TN)

[Classification]
* Anatomical Therapeutic Chemical (ATC) classification > S SENSORY ORGANS > S01 OPHTHALMOLOGICALS > S01F MYDRIATICS AND CYCLOPLEGICS > S01FA Anticholinergics > S01FA56 Tropicamide, combinations
* Anatomical Therapeutic Chemical (ATC) classification > S SENSORY ORGANS > S01 OPHTHALMOLOGICALS > S01G DECONGESTANTS AND ANTIALLERGICS > S01GA Sympathomimetics used as decongestants > S01GA55 Phenylephrine, combinations
* Therapeutic category of drugs in Japan > 1  Agents affecting nervous system and sensory organs > 13  Agents affecting sensory organs > 131  Ophthalmic agents > 1319  Others

[Comment]
* Therapeutic category: 1319
* ATC code: S01FA56 S01GA55
* Product: D04081<JP>

[Cross-references]
* PubChem: 17398022
